Organism: Homo sapiens
Category: Drug Action

Description
Interferon alfa-n1 is a purified and natural (n for natural) alpha interferon from humans. This drug stimulates the innate antiviral response. It is used in the treatment of venereal or genital warts caused by the Human Papilloma Virus (HPV). By binding to the type I interferon receptors (IFNAR1 and IFNAR2c), this drug activates the immune response through the Jak(Janus Kinase)-Stat pathway. In detail, when this interferon binds the IFNAR1 and IFNAR2c, they dimerize, activating two Jak tyrosine kinases. These transphosphorylate themselves and, thus, phosphorylate the receptors. When phosphorylated, the IFNAR1 and IFNAR2c can bind to Stat1 and Stat2 (signal transducers and activators of transcription. They will activate multiple immunomodulatory and antiviral proteins. This drug is available as an intramuscular or subcutaneous injection.

Proteins
Interferon gamma (IFNG, P01579); Interferon alpha/beta receptor 1 (IFNAR1, P17181); Interferon alpha/beta receptor 2 (IFNAR2, P48551); Interleukin-10 receptor subunit alpha (IL10RA, Q13651); Interleukin-10 receptor subunit beta (IL10RB, Q08334); NF-kappa-B essential modulator (IKBKG, Q9Y6K9); RAC-beta serine/threonine-protein kinase (AKT2, P31751); Inhibitor of nuclear factor kappa-B kinase subunit beta (IKBKB, O14920)

Genes in the diagram
IFNGR1, IFNGR2, IL10, STAT3, TRAF1, PDPK1, RS1, IRF7, STAT1, STAT5A, CRKL, IRF9, STAT2, CHUK, NFKB1, JAK1, TYK2, JAK2

Compounds and other labels in the diagram
Antigen; Lipopolysaccharide; Phosphate; Proliferation

References
PMID 29126136, PMID 19955815, PMID 11752352, PMID 10822464, PMID 10688427, PMID 9630560, PMID 10688651, PMID 12359225, PMID 19361440, PMID 1848670, PMID 16710414, PMID 9326218, PMID 15805263, PMID 16424865

Pathway: Interferon alfa-n1 Action Pathway (SMP0126025, PW127599)